arginine dependent acid resistance

Source: MetaCyc pathway diagram

Identifier: PWY0-1299

Processes:
1. H+ + arg <=> CO2 + agmatine
   catalysed by: ADC; arginine decarboxylase; SpeA; pyruvoyl-dependent arginine decarboxylase (arginine decarboxylase proenzyme cleavage product β subunit, arginine decarboxylase proenzyme cleavage product α subunit); AdiA (needs or is activated by PLP) (inhibited by lys, spermidine, L-ornithine, a ureido compound, a guanido compound); SpeA (needs or is activated by PLP [outer membrane-bounded periplasmic space], Mg2+ [outer membrane-bounded periplasmic space]) (inhibited by (E)-α-monofluoromethyldehydroarginine [outer membrane-bounded periplasmic space], α -allenylagmatine [outer membrane-bounded periplasmic space], α-monofluoromethylagmatine [outer membrane-bounded periplasmic space], putrescine [outer membrane-bounded periplasmic space], spermidine [outer membrane-bounded periplasmic space], α -ethynylagmatine [outer membrane-bounded periplasmic space], α-monofluoromethylarginine [outer membrane-bounded periplasmic space], α-difluoromethylarginine [outer membrane-bounded periplasmic space])
